Revisiting the role of lysophosphatidic acid in stem cell biology
Revisiting the role of lysophosphatidic acid in stem cell biology. Gábor Tigyi, et al. Exp Biol Med (Maywood). 2021 Aug;246(16):1802-1809. PMC8381701, F1

Regulation of SSC pools by the ATX-LPA-LPAR signaling axis. The ATX-LPA-LPAR signaling pathway regulates the proliferation, migration, differentiation, and prosurvival of various SSC pools within the body. ATX: autotaxin; LPC: lysophosphatidylcholine; LPA: lysophosphatidic acid; HSC: hematopoietic stem cell; MSC: mesenchymal stem cells; NSC: neural stem cells; ISC: intestinal stem cells; PDLSC: periodontal ligament stem cells. (A color version of this figure is available in the online journal.)

Automatic matches of the figure's words to Homo sapiens gene names (unchecked): MSC, SLC25A37, DCDC2, ENPP2, SMG1, DMBX1, PCSK7, FUT1, LPA
